SNARE interactions in vesicular transport (SBML model, repository biomodels-net/path2models)

Organism: Homo sapiens
Annotated as: KEGG hsa04130

Model of “SNARE interactions in vesicular transport” in “Homo sapiens (human)”
Original Entry
KGML comment: “Creation date: Mar 4, 2010 14:37:15 +0900 (GMT+09:00)”
KGML version was: 0.71

Compartments: SNARE interactions in vesicular transport (size 1)

Species
- BNIP1: symbol qual_BNIP1; KEGG hsa:662; GeneID 662; OMIM:603291; Ensembl ENSG00000113734; UniProt Q12981 BNIP1; hgnc HGNC:1082. Original Kegg Entry Description for “BNIP1, NIP1, SEC20, TRG-8”: BCL2/adenovirus E1B 19kDa interacting protein 1
- USE1: symbol qual_USE1; KEGG hsa:55850; GeneID 55850; OMIM:610675; Ensembl ENSG00000053501; UniProt Q9NZ43 USE1; hgnc HGNC:30882. Original Kegg Entry Description for “USE1, P31, SLT1”: unconventional SNARE in the ER 1 homolog (S. cerevisiae)
- STX18: symbol qual_STX18; KEGG hsa:53407; GeneID 53407; OMIM:606046; Ensembl ENSG00000168818; UniProt Q9P2W9 STX18; hgnc HGNC:15942. Original Kegg Entry Description for “STX18, DKFZp686O15149, Ufe1”: syntaxin 18
- STX17: symbol qual_STX17; KEGG hsa:55014; GeneID 55014; OMIM:604204; Ensembl ENSG00000136874; UniProt P56962 STX17; hgnc HGNC:11432. Original Kegg Entry Description for “STX17, FLJ20651, MGC102796, MGC126613, MGC126615”: syntaxin 17
- BET1: symbol qual_BET1; KEGG hsa:10282; KEGG hsa:51272; GeneID 10282; GeneID 51272; OMIM:605456; Ensembl ENSG00000105829; Ensembl ENSG00000177951; UniProt O15155 BET1. Original Kegg Entry Description for “BET1, DKFZp781C0425, HBET1”: blocked early in transport 1 homolog (S. cerevisiae) Description for “BET1L, BET1L1, GOLIM3, GS15, HSPC197”: blocked early in transport 1 homolog (S. cerevisiae)-like
- YKT6: symbol qual_YKT6; KEGG hsa:10652; GeneID 10652; OMIM:606209; Ensembl ENSG00000106636; UniProt O15498 YKT6; UniProt A4D2J0; hgnc HGNC:16959. Original Kegg Entry Description for “YKT6”: YKT6 v-SNARE homolog (S. cerevisiae)
- GOSR1: symbol qual_GOSR1; KEGG hsa:9527; GeneID 9527; OMIM:604026; Ensembl ENSG00000108587; UniProt O95249 GOSR1; UniProt E9PCW1; hgnc HGNC:4430. Original Kegg Entry Description for “GOSR1, GOLIM2, GOS-28, GOS28, GOS28/P28, GS28, P28”: golgi SNAP receptor complex member 1
- STX5: symbol qual_STX5; KEGG hsa:6811; GeneID 6811; OMIM:603189; Ensembl ENSG00000162236; UniProt Q13190 STX5; UniProt F8W8Q9 STX5; hgnc HGNC:11440. Original Kegg Entry Description for “STX5, SED5, STX5A”: syntaxin 5
- SEC22B: symbol qual_SEC22B; KEGG hsa:9554; GeneID 9554; OMIM:604029; UniProt O75396 SEC22B; hgnc HGNC:10700. Original Kegg Entry Description for “SEC22B, ERS-24, SEC22L1”: SEC22 vesicle trafficking protein homolog B (S. cerevisiae) (gene/pseudogene)
- GOSR2: symbol qual_GOSR2; KEGG hsa:9570; GeneID 9570; OMIM:604027; Ensembl ENSG00000108433; UniProt O14653 GOSR2; UniProt Q8N4B8 GOSR2; hgnc HGNC:4431. Original Kegg Entry Description for “GOSR2, Bos1, EPM6, GS27”: golgi SNAP receptor complex member 2
- SNAP: symbol qual_SNAP; KEGG hsa:116841; KEGG hsa:9342; GeneID 116841; GeneID 9342; OMIM:604202; Ensembl ENSG00000143740; Ensembl ENSG00000099940; UniProt Q5SQN1 SNAP47. Original Kegg Entry Description for “SNAP47, C1orf142, DKFZp686M10160, FLJ12517, HEL170, SNAP-47, SVAP1”: synaptosomal-associated protein, 47kDa Description for “SNAP29, CEDNIK, FLJ21051, SNAP-29”: synaptosomal-associated protein, 29kDa
- STX: symbol qual_STX; KEGG hsa:10228; KEGG hsa:8677; GeneID 10228; GeneID 8677; OMIM:603944; OMIM:603765; Ensembl ENSG00000135823; Ensembl ENSG00000104915. Original Kegg Entry Description for “STX6”: syntaxin 6 Description for “STX10, SYN10, hsyn10”: syntaxin 10
- STX16: symbol qual_STX16; KEGG hsa:8675; GeneID 8675; OMIM:603666; Ensembl ENSG00000124222; UniProt O14662 STX16; UniProt Q6GMS8 STX16; UniProt B4DJX9; UniProt E1P5M0 STX16. Original Kegg Entry Description for “STX16, MGC90328, SYN16”: syntaxin 16
- STX1: symbol qual_STX1; KEGG hsa:415117; KEGG hsa:8676; GeneID 415117; GeneID 8676; OMIM:605014; Ensembl ENSG00000178750; Ensembl ENSG00000135604; UniProt Q8N4C7 STX19. Original Kegg Entry Description for “STX19, MGC21382”: syntaxin 19 Description for “STX11, FHL4, HLH4, HPLH4”: syntaxin 11
- VTI1: symbol qual_VTI1; KEGG hsa:10490; KEGG hsa:143187; GeneID 10490; GeneID 143187; OMIM:603207; OMIM:614316; Ensembl ENSG00000100568; Ensembl ENSG00000151532. Original Kegg Entry Description for “VTI1B, VTI1, VTI1-LIKE, VTI1L, VTI2, v-SNARE, vti1-rp1”: vesicle transport through interaction with t-SNAREs homolog 1B (yeast) Description for “VTI1A, MVti1, VTI1RP2, Vti1-rp2”: vesicle transport through interaction with t-SNAREs homolog 1A (yeast)
- STX8: symbol qual_STX8; KEGG hsa:9482; GeneID 9482; OMIM:604203; Ensembl ENSG00000170310; UniProt Q9UNK0 STX8; hgnc HGNC:11443. Original Kegg Entry Description for “STX8, CARB”: syntaxin 8
- STX7: symbol qual_STX7; KEGG hsa:8417; GeneID 8417; OMIM:603217; Ensembl ENSG00000079950; UniProt O15400 STX7; hgnc HGNC:11442. Original Kegg Entry Description for “STX7”: syntaxin 7
- VAMP4: symbol qual_VAMP4; KEGG hsa:8674; GeneID 8674; OMIM:606909; Ensembl ENSG00000117533; UniProt O75379 VAMP4; UniProt Q6IAZ3; hgnc HGNC:12645. Original Kegg Entry Description for “VAMP4, VAMP-4, VAMP24”: vesicle-associated membrane protein 4
- VAMP5: symbol qual_VAMP5; KEGG hsa:10791; GeneID 10791; OMIM:607029; Ensembl ENSG00000168899; UniProt O95183 VAMP5; UniProt Q6FG93; hgnc HGNC:12646. Original Kegg Entry Description for “VAMP5”: vesicle-associated membrane protein 5 (myobrevin)
- SNAP2: symbol qual_SNAP2; KEGG hsa:6616; KEGG hsa:8773; GeneID 6616; GeneID 8773; OMIM:600322; OMIM:602534; Ensembl ENSG00000132639; Ensembl ENSG00000092531. Original Kegg Entry Description for “SNAP25, FLJ23079, RIC-4, RIC4, SEC9, SNAP, SNAP-25, bA416N4.2, dJ1068F16.2”: synaptosomal-associated protein, 25kDa Description for “SNAP23, HsT17016, SNAP-23, SNAP23A, SNAP23B”: synaptosomal-associated protein, 23kDa
- STX: symbol qual_STX_1; KEGG hsa:112755; KEGG hsa:2054; KEGG hsa:6804; KEGG hsa:6809; KEGG hsa:6810; GeneID 112755; GeneID 2054; GeneID 6804. Original Kegg Entry Description for “STX1B, STX1B1, STX1B2”: syntaxin 1B Description for “STX2, EPIM, EPM, MGC51014, STX2A, STX2B, STX2C”: syntaxin 2 Description for “STX1A, HPC-1, P35-1, STX1, SYN1A”: syntaxin 1A (brain) Description for “STX3, FLJ30906, STX3A”: syntaxin 3 Description for “STX4, STX4A, p35-2”: syntaxin 4
- VAMP8: symbol qual_VAMP8; KEGG hsa:8673; GeneID 8673; OMIM:603177; Ensembl ENSG00000118640; UniProt Q9BV40 VAMP8; hgnc HGNC:12647. Original Kegg Entry Description for “VAMP8, EDB, VAMP-8”: vesicle-associated membrane protein 8 (endobrevin)
- VAMP: symbol qual_VAMP; KEGG hsa:6843; KEGG hsa:6844; KEGG hsa:9341; GeneID 6843; GeneID 6844; GeneID 9341; OMIM:185880; OMIM:185881. Original Kegg Entry Description for “VAMP1, DKFZp686H12131, SYB1, VAMP-1”: vesicle-associated membrane protein 1 (synaptobrevin 1) Description for “VAMP2, FLJ11460, SYB2, VAMP-2”: vesicle-associated membrane protein 2 (synaptobrevin 2) Description for “VAMP3, CEB”: vesicle-associated membrane protein 3 (cellubrevin)
- VAMP7: symbol qual_VAMP7; KEGG hsa:6845; GeneID 6845; OMIM:300053; Ensembl ENSG00000124333; UniProt P51809 VAMP7; hgnc HGNC:11486. Original Kegg Entry Description for “VAMP7, FLJ53045, FLJ53762, FLJ54296, SYBL1, TI-VAMP, TIVAMP, VAMP-7”: vesicle-associated membrane protein 7
- undefined: symbol qual_undefined; KEGG hsa:6616; KEGG hsa:8773; KEGG hsa:112755; KEGG hsa:2054; KEGG hsa:6804; KEGG hsa:6809; KEGG hsa:6810. Original Kegg Entry This species is a group, consisting of 2 components: SNAP2 STX

Logical rules
- undefined: 
   inputs: VAMP (activates)
- undefined: 
   inputs: VAMP4 (activates)
- undefined: 
   inputs: VAMP4 (activates)
- undefined: 
   inputs: YKT6 (activates)
- undefined: 
   inputs: BET1 (activates)
- undefined: 
   inputs: SEC22B (activates)